# Zinc finger and BTB domain-containing protein 4 (gene ZBTB4, UniProt Q9P1Z0, HMDBP12769); also called KAISO-like zinc finger protein 1, KAISO-L1

Organism: Homo sapiens
Specific function: Transcriptional repressor with bimodal DNA-binding specificity. Represses transcription in a methyl-CpG-dependent manner. Binds with a higher affinity to methylated CpG dinucleotides in the consensus sequence 5'-CGCG-3' but can also bind to the non-methylated consensus sequence 5'-CTGCNA-3' also known as the consensus kaiso binding site (KBS). Can also bind specifically to a single methyl-CpG pair and can bind hemimethylated DNA but with a lower affinity compared to methylated DNA (PubMed:16354688). Plays a role in postnatal myogenesis, may be involved in the regulation of satellite cells self-renewal (By similarity).
Domains: BTB (PF00651)

## Associated metabolites
CpG dinucleotides

## Gene Ontology
Biological process: negative regulation of transcription from RNA polymerase II promoter; regulation of transcription, DNA-dependent; negative regulation of transcription, DNA-dependent; response to DNA damage stimulus
Cellular component: nucleus; nucleoplasm; cytosol; chromosome; nuclear body
Molecular function: RNA polymerase II transcription regulatory region sequence-specific DNA binding; methyl-CpNpG binding; metal ion binding; protein homodimerization activity; methyl-CpG binding; DNA-binding transcription repressor activity, RNA polymerase II-specific; sequence-specific DNA binding; protein kinase binding; DNA-binding transcription factor activity, RNA polymerase II-specific; RNA polymerase II core promoter proximal region sequence-specific DNA binding

## References
PMID 14702039, PMID 15489334, PMID 12168954, PMID 10819331, PMID 20068231, PMID 23186163, PMID 28112733, PMID 16354688, PMID 23251453, PMID 25218447, PMID 25755297, PMID 19448668